Relations of Homo sapiens TSG101 in Comparative Toxicogenomics Database, through Pathway Commons
Gene-to-gene relations here were derived automatically, often by joining two papers through a shared chemical. They need not mean that one gene acts on the other.

TSG101 has its expression controlled by FGF2 [PMID 37664457].
TSG101 has its state changed by ABCB1 [PMID 25728017, 28903495]; AGT [PMID 6257467, 7588239, 8423551, 8583479, 8952583, 16788141 and 7 more]; AGTR1 [PMID 22798426]; ALAD [PMID 16341691, 19515364, 20510440, 28903495, 30025905, 30081045]; ALB [PMID 1825077, 22798426]; ALDH2 [PMID 28212632, 28903495]; AQP7 [PMID 11972053, 32406909]; AQP9 [PMID 11972053, 19341753, 32406909]; AS3MT [PMID 28537708, 32406909]; BACH1 [PMID 28903495, 36096218]; CTSL [PMID 23968587, 32406909]; CYP11B2 [PMID 12525251, 12783697, 15731365, 16043663, 16054388, 19900470 and 2 more]; GCLM [PMID 25728017, 28903495]; GSTO1 [PMID 16930657, 32406909]; GSTT1 [PMID 25728017, 28903495]; HECTD4 [PMID 28212632, 28903495]; MAPK14 [PMID 14592955, 22798426]; MT2A [PMID 22005883, 28903495]; MYL2 [PMID 28212632, 28903495]; NPPB [PMID 16333235, 20339970, 22798426]; OGA; PNP [PMID 12928150, 19248796, 32406909]; POMC [PMID 2551692, 2831029, 3015796, 22798426]; REN [PMID 18679781, 22798426]; SLC11A2 [PMID 25483413, 28903495].
TSG101 has its state changed by SLC4A7 [PMID 17687451, 28903495]; SLCO1B1 [PMID 16479312, 32406909]; STIM1 [PMID 24953315, 28903495]; TRPC1 [PMID 24953315, 28903495]; VDR [PMID 19515364, 20692022, 23433214, 28903495].
TSG101 is affected by (+)-catechin [PMID 24763279]; 4,4'-sulfonyldiphenol [PMID 34186270]; 4-hydroxynon-2-enal [PMID 12419474]; Bisphenol B [PMID 34186270]; N(alpha)-methyl-L-tryptophan [PMID 31054353]; Resveratrol [PMID 11588890, 15767336]; aflatoxin B1 [PMID 27153756]; aldosterone [PMID 22798426]; antimycin A [PMID 33512557]; arsenite(3-) [PMID 32406909]; bisphenol A [PMID 21786754, 25181051, 30903817, 31601247, 34186270]; bisphenol F [PMID 34186270]; deguelin [PMID 33512557]; dicrotophos [PMID 28302478]; doxorubicin [PMID 29803840]; enzyme inhibitor [PMID 23301498]; fenpyroximate [PMID 33512557]; fulvestrant [PMID 31601247]; ivermectin [PMID 32959892]; lead(0) [PMID 28903495]; picoxystrobin [PMID 33512557]; quercetin [PMID 15309432]; rotenone [PMID 25682864]; tebufenpyrad [PMID 33512557]; tert-butyl hydroperoxide [PMID 12419474].
TSG101 is in a complex with G3BP1; NR3C2.